Candidate Homo sapiens genes, from OCR of the figure and alias matching: CD86, PDCD1, TNFSF4, CD28, TNFRSF4, CD274, TNFRSF9, CTLA4, CD80, TNFSF9

Caption: Depicted is the initial recognition event in the formation of an immunological synapse between T cells and TAA-expressing target cells, mediated by T cell redirecting BsAb. (A) Main interactions in the recognition event involving naïve T cells. A T cell redirecting BsAb (anti-TAA/anti-CD3) binds to CD3 on T cells and to TAA expressed on the cell surface of target cells, leading to immunological synapse formation. This results in activation of polyclonal T cells in a non-MHC-restricted fashion in the presence of appropriate costimulatory signaling. The costimulatory signal is transmitted upon binding of costimulatory receptors (CD28, OX-40, 4-1BB etc) to their cognate ligands (B7-1, B7-2, OX-40, 4-1BBL etc). Antibodies (anti-CD28, anti-4-1BB etc) may also facilitate activation of T cells by triggering costimulatory receptors. The two signals transmitted through CD3 and costimulatory receptors facilitate activation of T cells with their subsequent degranulation and release of perforin and granzyme, leading to target cell apoptosis. In addition to costimulatory receptors T cells also express inhibitory receptors (CTLA4, PD-1, etc), which when bound to their ligands (B7-1, B7-2, PD-L1, etc) on target cells inhibit activation of T cells. Non-activating antibodies, which bind to either coinhibitory receptors (anti-CTLA4, anti-PD-1) or to their cognate ligands (anti-PD-L1), can block inhibitory signaling on T cells. (B) Main interactions in the recognition event leading to the formation of an immunological synapse involving antigen-experienced (memory) T cells. The immunological synapse formed via memory T cells is similar to that of naïve T cells except that the former cells have already been activated previously and only require stimulation via the CD3 signaling pathway to elicit a cytotoxic response. Effector memory cells are major contributors to the anti-tumor activity exhibited by BiTE antibodies.
Paper: Bispecific antibodies and CARs: generalized immunotherapeutics harnessing T cell redirection. Eugene A. Zhukovsky, et al. Curr Opin Immunol. ;40:24-35. PMC4884546, F1a
Pathway figure: Bispecific antibodies and CARs: generalized immunotherapeutics harnessing T cell redirection
